ATF7IP2 (Homo sapiens): relations recorded in Comparative Toxicogenomics Database
This database curates links between chemicals and genes. Its gene-to-gene pairs are inferred by rule, often only because both genes are linked to the same chemical, so the cited papers may not show a direct effect.

ATF7IP2 has its expression controlled by PPARA [PMID 19710929]; PPARG [PMID 16197558].
ATF7IP2 is affected by CGP 52608 [PMID 28238834]; N(alpha)-methyl-L-tryptophan [PMID 31054353]; acrylamide [PMID 32763439]; benzo[a]pyrene [PMID 27901495]; ciglitazone [PMID 16197558]; copper(II) sulfate [PMID 19549813]; cyclosporin A [PMID 25562108]; doxorubicin [PMID 29803840]; leflunomide [PMID 28988120]; methylisothiazolinone [PMID 31629900]; paracetamol [PMID 21420995]; pirinixic acid [PMID 19710929]; potassium chromate [PMID 22714537]; sodium arsenite [PMID 34032870]; trichostatin A [PMID 24935251]; valproic acid [PMID 24935251].
ATF7IP2 is in a complex with RORA.